Reaction: D-galactose + Monogalactosyldiacylglycerol (1-(9Z)-octadecenoyl,2-(7Z,10Z)-hexadecadienoyl, 18:1(9Z)/16:2(7Z,10Z)) = Digalactosyldiacylglycerol (1-(9Z)-octadecenoyl,2-(7Z,10Z)-hexadecadienoyl, 18:1(9Z)/16:2(7Z,10Z)) + H2O
Not balanced or not checked.

The same reaction in each source database:
- ModelSEED: H2O + Digalactosyldiacylglycerol (1-(9Z)-octadecenoyl,2-(7Z,10Z)-hexadecadienoyl, 18:1(9Z)/16:2(7Z,10Z)) = Galactose + Monogalactosyldiacylglycerol (1-(9Z)-octadecenoyl,2-(7Z,10Z)-hexadecadienoyl, 18:1(9Z)/16:2(7Z,10Z))

Names: digalactosyl-diacylglycerol galactohydrolase (18:1(9Z)/16:2(7Z,10Z)); R_DGDGGH1819Z1627Z10Z

Source identifiers: ModelSEED rxn34901
MetaNetX MNXR180755
